MNXR181143: alcohol dehydrogenase [NAD(P)+]

Reaction: NADH (MNXM10) + (S)-(-)-citronellal (MNXM6560) = (1R,2R,4S)-isodihydrocarveol (MNXM4903) + NAD(+) (MNXM8)
Not balanced or not checked.
EC numbers: 1.1.1.71 (alcohol dehydrogenase [NAD(P)(+)])

The same reaction in each source database:
- ModelSEED rxn35807 (alcohol dehydrogenase [NAD(P)+]; ALCOHOL-DEHYDROGENASE-NADP+-RXN.c.metaexp.CPD-10032_CPD-7986_NAD_NADH; alcohol dehydrogenase [NAD(P)]; alcohol:NAD(P)+ oxidoreductase; aldehyde reductase (NADPH/NADH); retinal reductase): NAD + H+ + (1R,2R,4S)-Iso-dihydrocarveol = NADH + (S)-(-)-Citronellal
